GRN
Organism: Homo sapiens
Identifier: P28799
Protein name: Progranulin

Regulation collected from pathway and interaction resources:
- CDK9 (Cyclin-dependent kinase 9) acts on GRN [HPRD, PhosphoPoint; PMID 12588988]
- ELANE (Neutrophil elastase) activates GRN [HPRD, Wang; PMID 12526812]
- PRKCB (Protein kinase C beta type) acts on GRN [PhosphoSite, iPTMnet; PMID 26005049]
- hsa-miR-107 targets the mRNA of GRN [miRTarBase; PMID 20489155, 20884628]
- hsa-miR-29b targets the mRNA of GRN [miRTarBase; PMID 20479936]
- hsa-miR-659-3p targets the mRNA of GRN [miR2Disease, miRTarBase, miRecords; PMID 18723524]
- Phosphorylation at Ser81 by PRKCB [PhosphoSite]
- Binding partners, no direction known: ATN1 [HPRD, SPIKE; PMID 16713569]; CCDC33 [HINT, HuRI; PMID 25910212]; CCNT1 [HPRD, SPIKE; PMID 12588988, 16713569]; CFTR [HINT, SPIKE; PMID 17110338, 26618866, 29924966, 17145710]; DLK1 [HPRD, SPIKE; PMID 11846389, 16713569]; ECM1 [HINT, HuRI; PMID 19275936]; FAM131C [HPRD, IntAct, SPIKE; PMID 16189514, 32814053, 17145710]; FAM76B [HuRI, IntAct; PMID 32296183, 32814053]; GFI1B [HPRD, SPIKE; PMID 16713569]; GLRX3 [HINT, IntAct; PMID 25910212, 21516116, 25416956, 29892012, 31515488]; GNE [HuRI, IntAct; PMID 32296183, 32814053]; HK3 [HPRD, SPIKE; PMID 11068878, 16713569]; HOXA1 [HINT, HPRD, HuRI, IntAct, SPIKE; PMID 25910212, 16189514, 21653829, 25416956, 31515488, 32296183, 32814053, 16713569]; HSPG2 [HINT, HPRD, Lit-BM-17, SPIKE; PMID 12900424, 19422911, 16713569]; KRTAP26-1 [HINT, IntAct; PMID 25910212, 25416956, 31515488]; LCE4A [HuRI, IntAct; PMID 32296183]; NLK [HINT, IntAct; PMID 25910212, 25416956, 31515488]; NUFIP2 [HuRI, IntAct; PMID 21653829, 32296183, 32814053]; OTX1 [HINT, HuRI, IntAct; PMID 25910212, 25416956, 31515488, 32296183]; P4HB [HINT, HuRI, IntAct; PMID 26370502, 32296183]; PSAP [HINT, IntAct; PMID 26370502, 33961781]; SGTA [HINT, IntAct; PMID 25910212, 25416956, 31515488]; SLPI [HPRD, InnateDB, SPIKE; PMID 12526812, 16713569]; SMAD9 [HPRD, SPIKE; PMID 15231748, 16713569]; TOP3B [HPRD, SPIKE; PMID 11549288, 16713569]

Intercellular roles and location: ecm, extracellular, intracellular, ligand, secreted